Candidate Homo sapiens genes, from OCR of the figure and alias matching: MID2, CDC42, ROM1, CNA1

Caption: Scheme representing major factors of CWIP and the calcineurin signaling pathway. Impaired O-mannosylation results in severe growth defect in the absence of factors depicted in red (growth inhibition of 75% or more) and green (growth inhibition of 74% mkk2∆ and 73% rlm1∆). Details are described in . Our screening also revealed Ste20 and Tor1, involved in mating/filamentous growth/sterile vegetative growth signaling and in nutrient sensing, respectively ().
Paper: Cellular Consequences of Diminished Protein O-Mannosyltransferase Activity in Baker’s Yeast. Ewa Zatorska, et al. Int J Mol Sci. 2017 Jun;18(6):1226. PMC5486049, F5
Pathway figure: Scheme representing major factors of CWIP and the calcineurin signaling pathway
